Regulon: PAN regulon
Species: Arabidopsis thaliana
Database: ATRM (Arabidopsis Transcriptional Regulatory Map)
Regulator gene: AT1G68640, bZIP transcription factor family protein

Activated targets (1):
- AG (AT4G18960), K-box region and MADS-box transcription factor family protein: PMID 19395638, 19542297, 20409275

Repressed targets (1):
- WUS (AT2G17950), Homeodomain-like superfamily protein: PMID 19542297
